TRIM63: innate immunity interactions
Curated in InnateDB. Organism: Homo sapiens.

- APP interacts with TRIM63 (physical association). protein array, PMID 21832049